Organism: Homo sapiens

Regulation collected from pathway and interaction resources:
1. ATM (Serine-protein kinase ATM) acts on [this gene product] [SPIKE; PMID 17525332]
2. ATR (Serine/threonine-protein kinase ATR) acts on [this gene product] [SPIKE; PMID 18077418]
3. AR (Androgen receptor) regulates transcription of [this gene product] [HTRIdb; PMID 20610535]
4. FOXP3 (Forkhead box protein P3) regulates transcription of [this gene product] [HTRIdb; PMID 20554955]

Intercellular roles and location: intracellular

Target: ZMYM4
Identifier: Q5VZL5
Protein name: Zinc finger MYM-type protein 4